Reaction: H2O + 2'-deoxy-2'-fluoro-NAD+ + Acetyl-protein <-> Nicotinamide + Protein + 1'-O-Acetyl-2'-deoxy-fluoro-ADPribose (SABIO-RK)